MNXR119885: reaction in the MetaNetX namespace

Reaction: Roquefortine L + a reduced flavin + O2 = glandicoline B + an oxidized flavin + H2O
Not balanced or not checked.
Compounds:
- Roquefortine L (MNXM1100960; keggC:C22170), C22H21N5O3, charge 0, SMILES C=CC(C)(C)C12CC3C(=O)N/C(=C/C4=CNC=N4)C(=O)N3C1=[N+]([O-])C1=CC=CC=C12
- a reduced flavin (MNXM728238; chebi:62787), C12H11N4O2*, charge 0, SMILES [*]N1C2=CC(C)=C(C)C=C2NC2=C1NC(=O)NC2=O
- O2 (MNXM735438; chebi:15379), O2, charge 0, SMILES O=O
- glandicoline B (MNXM1363716; chebi:134347), C22H21N5O4, charge 0, SMILES C=CC(C)(C)[C@]12C=C(O)C(=O)N3/C(=C/C4=CNC=N4)C(=O)N[C@@]31N(O)C1=CC=CC=C12
- an oxidized flavin (MNXM729100; chebi:60531), C12H8N4O2*, charge -1, SMILES [*]N1C2=CC(C)=C(C)C=C2N=C2C(=O)[N-]C(=O)N=C21
- H2O (WATER; mnx:WATER), H2O, charge 0, SMILES [H]O[H]
EC numbers: 1.14.14

The same reaction in each source database:
- MetaCyc RXN-16143: roquefortine L + a reduced [NADPH-hemoprotein reductase] + dioxygen => glandicoline B + an oxidized [NADPH-hemoprotein reductase] + H2O
